Foxl2 (MGI:MGI:1349428)
Organism: Mus musculus
Type: Gene Ontology causal activity model

Annotated activities:
- Foxl2 has DNA binding [direct assay: PMID 12943993]
- Foxl2 has DNA-binding transcription factor activity [author statement supported by traceable reference: PMID 9620855]
- Foxl2 acts causally upstream of or within uterus development [genetic interaction: PMID 24739304]
- Foxl2 acts causally upstream of or within positive regulation of luteinizing hormone secretion [genetic interaction: PMID 24739304]
- Foxl2 acts causally upstream of or within embryonic eye morphogenesis [mutant phenotype: PMID 15056605]
- Foxl2 acts causally upstream of or within single fertilization [genetic interaction: PMID 24739304]
- Foxl2 acts causally upstream of or within female somatic sex determination [mutant phenotype: PMID 15944199]
- Foxl2 acts causally upstream of or within granulosa cell differentiation [mutant phenotype: PMID 14736745]
- Foxl2 acts causally upstream of or within female gonad development [genetic interaction: PMID 24739304]
- Foxl2 acts causally upstream of or within positive regulation of transcription by RNA polymerase II [genetic interaction: PMID 24739304]
- Foxl2 acts causally upstream of or within positive regulation of follicle-stimulating hormone secretion [genetic interaction: PMID 24739304]
- Foxl2 acts causally upstream of or within negative regulation of transcription by RNA polymerase II (input Cyp26b1) [mutant phenotype: PMID 21757499]
- Foxl2 acts causally upstream of or within ovarian follicle development [mutant phenotype: PMID 15056605]
- Foxl2 acts causally upstream of or within negative regulation of DNA-templated transcription (input Cyp26b1) [mutant phenotype: PMID 21757499]
- Foxl2 acts causally upstream of or within positive regulation of apoptotic process [sequence orthology: GO_REF:0000008]
- Foxl2 has protein binding; input Ddx20 [physical interaction: PMID 16153597]
Other statements:
- Foxl2 (located in nucleus) [direct assay: PMID 15056605]